Relations of Homo sapiens ARSA in Comparative Toxicogenomics Database, through Pathway Commons
Pathway Commons computed the links between genes from records about chemicals. Many just mean that two genes share a chemical or a treatment in the cited papers.

ARSA has its state changed by CXCL8 [PMID 25435355, 28238931]; HSPA1A [PMID 25435355, 31730894].
ARSA is affected by 2,3,7,8-tetrachlorodibenzodioxine [PMID 21570461, 22574217, 28922406]; Bisphenol B [PMID 34186270]; CD437 [PMID 12958071]; acrylamide [PMID 28959563, 32763439]; all-trans-retinoic acid [PMID 33167477]; aristolochic acid A [PMID 33212167]; benzo[a]pyrene [PMID 25435355, 27901495]; bis(2-ethylhexyl) phthalate [PMID 31163220]; bisphenol A [PMID 29275510, 30248606, 32156529]; calcitriol [PMID 21592394]; cisplatin [PMID 27392435]; diazinon [PMID 22964155]; glycidyl methacrylate [PMID 36641056]; ozone [PMID 35430440]; perfluorooctanoic acid [PMID 26879310]; quercetin [PMID 21632981]; testosterone [PMID 21592394]; valproic acid [PMID 29154799].